MNXR193372: reaction in the MetaNetX namespace

Reaction: a carboxy-adenylated [sulfur-carrier protein with a C-terminal Gly-Gly] + a sulfurated [sulfur carrier] + a reduced two electron carrier = a thiocarboxylated [sulfur-carrier protein with a C-terminal Gly-Gly] + AMP + Acceptor + an unsulfurated [sulfur carrier]
Not balanced or not checked.
EC numbers: 2.8.1

The same reaction in each source database:
- MetaCyc RXN-21736: a sulfurated [sulfur carrier] + a carboxy-adenylated [sulfur-carrier protein with a C-terminal Gly-Gly] + a reduced two electron carrier => an unsulfurated [sulfur carrier] + a thiocarboxylated [sulfur-carrier protein with a C-terminal Gly-Gly] + AMP + an oxidized electron carrier + H+
